Modelling the Population Dynamics of Virus Infected Cells (CellML model, repository ModelEngineering/ExplorerSB)

Publication: PMID 11089619

This CellML model runs in OpenCell and COR to replicate the published results (figure 2 - up until the introduction of the drug, which is not described in this set of equations). The units have been checked and they are consistent. This particular CellML model represents model 1 from the published paper.
ABSTRACT: BACKGROUND: Structured interruptions of antiretroviral therapy of HIV-1 infected individuals are currently being tested in clinical trials to study the effect interruptions have on the immune responses and control of virus replication. OBJECTIVE: To investigate the potential risks and benefits of interrupted therapy using standard population dynamical models of HIV replication kinetics. METHODS: Standard population dynamical models were used to study the effect of structured therapy interruptions on the immune effector cells, the latent cell compartment and the emergence of drug resistance. CONCLUSIONS: The models suggest that structured therapy interruption only leads to transient or sustained virus control if the immune effector cells increase during therapy. This increase must more than counterbalance the increase in susceptible target cells induced by therapy. The risk of inducing drug resistance by therapy interruptions or the risk of repopulating the pool of latent cells during drug-free periods may be small if the virus population remains at levels considerably below baseline. However, if the virus load increases during drug-free periods to levels similar to or higher than baseline before therapy, both these risks increase dramatically.
The original paper reference is cited below:
Risks and benefits of structured antiretroviral drug therapy interruptions in HIV-1 infection, Sebastian Bonhoeffer, Michal Rembiszewski, Gabriel M. Ortiz, and Douglas F. Nixon, 2000, AIDS, 14, 2313-2322. PubMed ID: 11089619

Component T
  values: T = 1, s = 10 first order rate constant, dT = 0.01 first order rate constant
  d(T)/dtime = s - (dT * T + b * T * I)
Component I
  values: I = 1, p = 0.05 first order rate constant, dI = 0.3 first order rate constant
  d(I)/dtime = b * T * I - (dI * I + p * I * E)
Component E
  values: E = 1, c = 0.05 first order rate constant, dE = 0.1 first order rate constant, K = 0.1
  d(E)/dtime = c * I / ((I + K) * E) - dE * E
Component kinetic_parameters
  values: b = 0.001 first order rate constant